Compound: Decarboxytetracenomycin F1
KEGG compound C12374

Properties:
* Formula: C19H14O5
* Exact mass: 322.0841
* Mol weight: 322.3115

Reactions:
* Tetracenomycin F1 <=> Decarboxytetracenomycin F1 (R06707)

Pathways:
* Biosynthesis of type II polyketide products (map01057)

Classification:
* Lipids > PK  Polyketides > PK13 Aromatic polyketides > PK1312 Other aromatic polyketides

Cross-references:
* PubChem: 582764
* ChEBI: 31458
* 3DMET: B04460
* NIKKAJI: J2.781.951F
